TLN1 in cancers
TLN1: an oncogene associated with tumorigenesis and progression. Sixin Li, et al. Discov Oncol. 2024 Dec;15(NA). PMC11599537, F3

The role of TLN1 in cancers. Phosphorylation of talin1 mediated by CDK5 results in β1 integrin activation to promote PCa bone metastasis, and miR-9 may mediate the suppression of TLN1 expression by inhibiting the activation of the TLN1-regulated FAK/AKT signaling pathway to inhibit the proliferation, migration and invasion of tumor; TLN1 can be recognized as a biomarker, prognostic marker and therapeutic target in tumors; miR-1303 drives cancer cells proliferative, invasive, and metastatic activity via regulating TLN1, while miR-429 and circRNA_400029 impair proliferative, invasive, and metastatic activity of cancer cells through the regulation of TLN1. In the picture, the red plus sign represents facilitation and the red minus sign represents inhibition

Possible Homo sapiens genes, matched automatically to the figure's text: MIR1303, F2, F3, CDK5, TLN1
